Compound: Phenylglyoxylyl-CoA
KEGG compound C15524

Properties
  Formula: C29H40N7O18P3S
  Exact mass: 899.1363
  Mol weight: 899.65

Reactions
  Phenylacetyl-CoA + H2O + 2 Quinone <=> Phenylglyoxylyl-CoA + 2 Hydroquinone (R07222, EC 1.17.5.1)
  Phenylglyoxylyl-CoA + H2O <=> alpha-Oxo-benzeneacetic acid + CoA (R07294, EC 3.1.2.25)

Pathways
  Phenylalanine metabolism (map00360)
  Metabolic pathways (map01100)

Cross-references
  PubChem: 17396516
  ChEBI: 50117
  J-GLOBAL: J2.794.825A
